1-hexadecanoyl-2-(9Z-octadecenoyl)-sn-glycero-3-phosphocholine + H2O = 2-(9Z-octadecenoyl)-sn-glycero-3-phosphocholine + hexadecanoate + H(+)
Rhea reaction RHEA:38783

Participants:
- 1-hexadecanoyl-2-(9Z-octadecenoyl)-sn-glycero-3-phosphocholine: CHEBI:73001; formula C42H82NO8P, charge 0; SMILES CCCCCCCC/C=C\CCCCCCCC(=O)O[C@H](COC(=O)CCCCCCCCCCCCCCC)COP(=O)([O-])OCC[N+](C)(C)C
- H2O [water]: CHEBI:15377; formula H2O, charge 0; SMILES O
- 2-(9Z-octadecenoyl)-sn-glycero-3-phosphocholine [2-oleoyl-sn-glycero-3-phosphocholine]: CHEBI:76071; formula C26H52NO7P, charge 0; SMILES CCCCCCCC/C=C\CCCCCCCC(=O)O[C@H](CO)COP(=O)([O-])OCC[N+](C)(C)C
- hexadecanoate: CHEBI:7896; formula C16H31O2, charge -1; SMILES CCCCCCCCCCCCCCCC(=O)[O-]
- H(+) [hydron]: CHEBI:15378; formula H, charge 1; SMILES [H+]
Reaction SMILES (left to right): CCCCCCCC/C=C\CCCCCCCC(=O)O[C@H](COC(=O)CCCCCCCCCCCCCCC)COP(=O)([O-])OCC[N+](C)(C)C.[H]O[H]>>CCCCCCCC/C=C\CCCCCCCC(=O)O[C@H](CO)COP(=O)([O-])OCC[N+](C)(C)C.CCCCCCCCCCCCCCCC(=O)[O-].[H+]
Status: approved, chemically balanced.
Gene Ontology function: GO:0008970 glycerophospholipid phospholipase A1 activity
Specific form of: a 1,2-diacyl-sn-glycero-3-phosphocholine + H2O = a 2-acyl-sn-glycero-3-phosphocholine + a fatty acid + H(+) (RHEA:18689)

Enzymes curated in Swiss-Prot (17 proteins, 7 organisms):
- Arabidopsis thaliana (Mouse-ear cress): PLIP2, Phospholipase A1 PLIP2, chloroplastic (F4HXL0; physiological direction left-to-right; experimental; PMID:29666162); PLIP3, Phospholipase A1 PLIP3, chloroplastic (Q940L4; physiological direction left-to-right; experimental; PMID:29666162)
- Homo sapiens (Human): DDHD2, Triacylglycerol hydrolase DDHD2 (O94830; physiological direction left-to-right; experimental; PMID:11788596); PLAAT3, Phospholipase A and acyltransferase 3 (P53816; physiological direction left-to-right; experimental; PMID:19615464); PLA2G4F, Cytosolic phospholipase A2 zeta (Q68DD2; physiological direction left-to-right; by similarity); PLA2G15, Lysosomal phospholipase A and acyltransferase (Q8NCC3; physiological direction left-to-right; by similarity); PLAAT2, Phospholipase A and acyltransferase 2 (Q9NWW9; physiological direction left-to-right; experimental; PMID:19615464); PLAAT4, Phospholipase A and acyltransferase 4 (Q9UL19; physiological direction left-to-right; experimental; PMID:19615464)
- Mus musculus (Mouse): Pla2g4f, Cytosolic phospholipase A2 zeta (Q50L41; physiological direction left-to-right; experimental; PMID:17293613); Ddhd2, Triacylglycerol hydrolase DDHD2 (Q80Y98; physiological direction left-to-right; by similarity); Plaat3, Phospholipase A and acyltransferase 3 (Q8R3U1; physiological direction left-to-right; by similarity); Pla2g15, Lysosomal phospholipase A and acyltransferase (Q8VEB4; physiological direction left-to-right; experimental; PMID:16837646)
- Rattus norvegicus (Rat): Plaat3, Phospholipase A and acyltransferase 3 (P53817; physiological direction left-to-right; experimental; PMID:19047760); Pla2g15, Lysosomal phospholipase A and acyltransferase (Q675A5; physiological direction left-to-right; by similarity)
- Bos taurus (Bovine): PLA2G15, Lysosomal phospholipase A and acyltransferase (Q8WMP9; physiological direction left-to-right; by similarity)
- Canis lupus familiaris (Dog) (Canis familiaris): PLA2G15, Lysosomal phospholipase A and acyltransferase (Q6XPZ3; physiological direction left-to-right; by similarity)
- Pongo abelii (Sumatran orangutan) (Pongo pygmaeus abelii): PLAAT3, Phospholipase A and acyltransferase 3 (Q5R611; physiological direction left-to-right; by similarity)

Literature: PMID:16837646, PMID:9442064, PMID:19047760, PMID:29666162, PMID:19615464, PMID:11788596, PMID:17293613
